Text mining of the figure suggests these Homo sapiens genes: PIGQ, PIGH, PIGC, DPM2, PIGL, PIGW, PIGM, PIGO, PIGF, PIGK, PGAP1

Caption: GPI anchor synthesis. This schematic shows the stepwise pathway for GPI anchor assembly, including the reaction and the names of the enzymes and genes involved. Known glycosylation disorders are highlighted in red. White and blue squares, glucosamine; EtNP (N connected to P with bent lines), ethanolamine phosphate; GlcNAc-PI, N-acetylglucosaminylphosphatidylinositol. This figure was adapted from Ref. .
Paper: Understanding Human Glycosylation Disorders: Biochemistry Leads the Charge. Hudson H. Freeze. J Biol Chem. 2013 Mar 8;288(10):6936-6945. PMC3591604, FIGURE 2
Pathway figure: GPI anchor synthesis
